Organism: Homo sapiens
EC: 2.1.1.-
Location: Mitochondrion
General function: Involved in rRNA (adenine-N6,N6-)-dimethyltransferase activity
Specific function: S-adenosyl-L-methionine-dependent methyltransferase which specifically dimethylates mitochondrial 12S rRNA at the conserved stem loop. Also required for basal transcription of mitochondrial DNA, probably via its interaction with POLRMT and TFAM. Stimulates transcription independently of the methyltransferase activity
Domains: RrnaAD (PF00398)

Associated metabolites
S-Adenosylmethionine

Gene Ontology
Function: rrna methyltransferase activity; rrna (adenine-n6,n6-)-dimethyltransferase activity; rrna (adenine) methyltransferase activity; rna methyltransferase activity; transferase activity; catalytic activity; n-methyltransferase activity; transferase activity, transferring one-carbon groups; methyltransferase activity
Process: rrna modification; rrna processing; rrna metabolic process; ncrna metabolic process; metabolic process; rna metabolic process; cellular macromolecule metabolic process; macromolecule metabolic process

References
PMID 14574404, PMID 15489334, PMID 10810093, PMID 12068295, PMID 11809803, PMID 12897151, PMID 12496758, PMID 15110318, PMID 15684387

Protein: Dimethyladenosine transferase 1, mitochondrial (gene TFB1M, UniProt Q8WVM0, HMDBP09041, locus 6q25.1-q25.3); also called Mitochondrial 12S rRNA dimethylase 1, Mitochondrial transcription factor B1, S-adenosylmethionine-6-N', N'-adenosyl(rRNA) dimethyltransferase 1, h-mtTFB, h-mtTFB1, hTFB1M, mtTFB1